MNXR131793: cystathionine gamma-lyase

Reaction: Unknown (MNXM1104963) + pyruvate (MNXM23) + NH4(+) (MNXM729302) = 3-chloroalanine (MNXM166145) + H2O (WATER)
Not balanced or not checked.
Compounds:
- Unknown (MNXM1104963; sabiorkM:7)
- pyruvate (MNXM23; chebi:15361), C3H3O3, charge -1, SMILES CC(=O)C(=O)[O-]
- NH4(+) (MNXM729302; chebi:28938), H4N, charge 1, SMILES [H][N+]([H])([H])[H]
- 3-chloroalanine (MNXM166145; chebi:88164), C3H6ClNO2, charge 0, SMILES NC(CCl)C(=O)O
- H2O (WATER; mnx:WATER), H2O, charge 0, SMILES [H]O[H]
EC numbers: 4.4.1.1 (cystathionine gamma-lyase)

The same reaction in each source database:
- SABIO-RK 13153: H2O + 3-Chloro-DL-alanine = Unknown + Pyruvate + NH3
